Relations of Homo sapiens SV2A in PhosphoSitePlus, through Pathway Commons

SV2A has its phosphorylation controlled by TTBK2 [PMID 19690332, 21983960, 24782546, 25673844].